Sulfate assimilation in Mycobacterium tuberculosis (strain CDC 1551 / Oshkosh)

Class: Sulfur metabolism

Member: 3'-phosphoadenosine 5'-phosphate phosphatase, gene cysQ (MT2189), UniProt P9WKJ0, EC 3.1.3.7, 3.1.3.11, 3.1.3.25
  adenosine 3',5'-bisphosphate + H2O = AMP + phosphate [RHEA:10040]
  beta-D-fructose 1,6-bisphosphate + H2O = beta-D-fructose 6-phosphate + phosphate [RHEA:11064]
  a myo-inositol phosphate + H2O = myo-inositol + phosphate [RHEA:24056]
  Cofactors: Mg(2+)
